SBML model, repository matthiaskoenig/sbmlutils: ODE bounds submodel

Diauxic Growth Model
Model version: 7
Description
Dynamic Flux Balance Analysis of Diauxic Growth in Escherichia coli
The key variables in the mathematical model of the metabolic network are the glucose concentration (Glcxt), the acetate concentration (Ac), the biomass concentration (X), and the oxygen concentration (O2) in the gas phase.
This file has been produced by Matthias Koenig.
Copyright © 2017 Matthias Koenig
Redistribution and use of any part of this model, with or without modification, are permitted provided that the following conditions are met:
Redistributions of this SBML file must retain the above copyright notice, this list of conditions and the following disclaimer.
Redistributions in a different form must reproduce the above copyright notice, this list of conditions and the following disclaimer in the documentation and/or other materials provided with the distribution.

Compartments: bioreactor (size 1)

Species
- glucose: symbol Glcxt; initial 10.8
- acetate: symbol Ac; initial 0.4
- oxygen: symbol O2; initial 0.21
- biomass: symbol X; initial 0.001

Rules and equations
- lb_kin_EX_Glcxt = (-Vmax_EX_Glcxt) * Glcxt / (Km_EX_Glcxt + Glcxt)
- lb_kin_EX_O2 = -Vmax_EX_O2
- lb_EX_Ac = max(lb_default, (-Ac) * bioreactor / dt)
- lb_EX_Glcxt = max(lb_kin_EX_Glcxt, (-Glcxt) * bioreactor / dt)
- lb_EX_O2 = max(lb_kin_EX_O2, (-O2) * bioreactor / dt)
- lb_EX_X = max(lb_default, (-X) * bioreactor / dt)

Functions
- max(x, y) = {x if x > y; otherwise y}
- min(x, y) = {x if x < y; otherwise y}

Parameters
dt (fba timestep) = 0.01 3600*second; zero (zero bound) = 0 10^-3 mole 3600*second^-1; lb_default (default lower bound) = -1000 10^-3 mole 3600*second^-1; ub_default (default upper bound) = 1000 10^-3 mole 3600*second^-1; ub_EX_Ac = 1000 10^-3 mole 3600*second^-1; ub_EX_Glcxt = 1000 10^-3 mole 3600*second^-1; ub_EX_O2 = 1000 10^-3 mole 3600*second^-1; ub_EX_X = 1000 10^-3 mole 3600*second^-1; Vmax_EX_O2 = 15 10^-3 mole 3600*second^-1; Vmax_EX_Glcxt = 10 10^-3 mole 3600*second^-1; Km_EX_Glcxt (Km_vGlcxt) = 0.015 10^-3 mole litre^-1